CR2-CD19 complex
Homo sapiens, CORUM

Synonyms: CD21-CD19 complex
Functions: immune response
Cell line: Raji B lymphoblastoid cells
Purification: coimmunoprecipitation
Reference: PMID 1702139

Subunits (2):
- CD19 (CD19 molecule): B-lymphocyte antigen CD19
- CR2 (complement C3d receptor 2): Complement receptor type 2
